Compound: 4-Nitroacetophenone
KEGG compound C02803
Also called: p-Nitroacetophenone

Properties
Formula: C8H7NO3
Exact mass: 165.0426
Mol weight: 165.1461

Cross-references
CAS: 100-19-6
PubChem: 5753
ChEBI: 28735
NIKKAJI: J803F
